aromatic biogenic amine degradation (bacteria)

Source: MetaCyc pathway diagram

Processes:
1. octopamine => (4-hydroxyphenyl)acetaldehyde + ammonium
   catalysed by: octopamine dehydratase
2. tyramine + H2O + A => ammonium + (4-hydroxyphenyl)acetaldehyde + A(H2)
   catalysed by: tyramine dehydrogenase (inhibited by phenazine methosulfate)
3. (R)-synephrine => (4-hydroxyphenyl)acetaldehyde + methylamine
   catalysed by: synephrine dehydratase (needs or is activated by Ca2+, Mg2+, Fe2+, Mn2+) (inhibited by Cu2+, Zn2+, Hg2+, p-chloromercuribenzoate, 2,2'-dipyridyl, Ag+, Co2+, EDTA, iodoacetate, cys, o-phenanthroline, 8-hydroxyquinoline)
4. H2O + O2 + tyramine => ammonium + hydrogen peroxide + (4-hydroxyphenyl)acetaldehyde
   catalysed by: tyramine oxidase (TynA, TynB)
5. (4-hydroxyphenyl)acetaldehyde + NAD+ + H2O => (4-hydroxyphenyl)acetate + NADH + 2 H+
   catalysed by: TynC
6. O2 + FADH2 + (4-hydroxyphenyl)acetate => 3,4-dihydroxyphenylacetate + H2O + H+ + FAD
   catalysed by: HpaB
7. dopamine + O2 + H2O => ammonium + hydrogen peroxide + 3,4-dihydroxyphenylacetaldehyde
   catalysed by: MAO-A [mitochondrial membrane part] (needs or is activated by FAD [mitochondrial membrane part]) (inhibited by phentermine [mitochondrial membrane part], (R)-amphetamine [mitochondrial membrane part], octyl β-D-glucopyranoside [mitochondrial membrane part], clorgyline [mitochondrial membrane part], (S)-amphetamine [mitochondrial membrane part]); tyramine oxidase (TynA, TynB)
8. NAD+ + 3,4-dihydroxyphenylacetaldehyde + H2O => 3,4-dihydroxyphenylacetate + 2 H+ + NADH
   catalysed by: fatty aldehyde dehydrogenase [peroxisomal membrane]

Identifier: PWY-7431
